Type: synthetic organic

Targets:
- Caspase 2 [CASP2] (inhibitor, inhibition; pKi 6.0; human; PMID 12408711)
- Caspase 3 [CASP3] (inhibitor, inhibition; pKi 7.3; human; PMID 12408711)
- Caspase 7 [CASP7] (inhibitor, inhibition; pKi 6.9; human; PMID 12408711)
- Caspase 8 [CASP8] (inhibitor, inhibition; pKi 6.1; human; PMID 12408711)

Ligand: compound 4 [PMID: 12408711]